Pathway figure: Main probiotic immune-modulatory pathways in the gut
Paper: Anti-Inflammatory and Immunomodulatory Effects of Probiotics in Gut Inflammation: A Door to the Body. Fernanda Cristofori, et al. Front Immunol. 2021;12:578386. PMC7953067, F1

Caption: Main probiotic immune-modulatory pathways in the gut. (A) T cells are considered the masters of inflammation in that they can differentiate into different pathways promoting or suppressing inflammatory response. However, their fate requires interaction with other cells: for instance, dendritic cells. Probiotics can influence these communications through membrane receptors e.g. PRRs. In particular, TLR-6 and TLR-2, a member of PRRs, expressed on sentinel cells such as macrophages and dendritic cells, might be able to decrease the Th17 polarization and skew T-cells toward Treg subpopulation and production of high levels of IL-10 and lower levels of TNF-α, reducing the inflammatory state which could be one of the mechanisms involved in the immune modulatory effect of probiotics in inflammatory intestinal diseases. Probiotics seem to redirect the Th2 response, characteristic of atopic patients, towards a Th1 type through increased secretion of IFN-γ and a decrease in the IL-4, IL-13, and IgE production with improvement of allergic predisposition and reactions. In the gut, probiotics may activate B cells in the lamina propria that become IgA-producing plasma cells. The IgA, a major functional component of the humoral adaptive immune system specialized in mucosal protection and a first line of defense against gastrointestinal infections, is transported across the epithelial cells and once it is secreted in the gut lumen it can bind to the mucus layer covering them. (B) NK cells are intermediate cells between innate and adapted immunity. They seem to act in different ways through an interplay with intestinal epithelial cells, DCs and T cells. Probiotics can modulate their behavior for instance through the secretion of IFN-γ. (C) Finally, probiotics exert their functions by altering intracellular pathways of immune cells (e.g. macrophage) through kinases (such as MAP kinase cascade) which in the end activate or suppress transcription factors: STAT, NF-κB, Jun-1, Fos. On the other hand, probiotics may act on the same pathway through the metabolism of histamine acting on H2-receptors of antigen presenting cells and inducing a reduction of pro-inflammatory cytokines like TNF-α, IL-12 and monocyte chemotactic protein-1.
